Organism: Homo sapiens

Subunits
X-ray repair cross-complementing protein 5 (XRCC5, UniProt P13010), EC 3.6.4.-. Single-stranded DNA-dependent ATP-dependent helicase. Has a role in chromosome translocation. The DNA helicase II complex binds preferentially to fork-like ends of double-stranded DNA in a cell cycle-dependent manner. It works in the 3'-5' direction. Binding to DNA may be mediated by XRCC6. Involved in DNA non-homologous end joining (NHEJ) required for double-strand break repair and V(D)J recombination. The XRCC5/6 dimer acts as regulatory subunit of the DNA-dependent protein kinase complex DNA-PK by increasing the affinity of the catalytic subunit PRKDC to DNA by 100-fold. The XRCC5/6 dimer is probably involved in stabilizing broken DNA ends and bringing them together. The assembly of the DNA-PK complex to DNA ends is required for the NHEJ ligation step. In association with NAA15, the XRCC5/6 dimer binds to the osteocalcin promoter and activates osteocalcin expression. The XRCC5/6 dimer probably also acts as a 5'-deoxyribose-5-phosphate lyase (5'-dRP lyase), by catalyzing the beta-elimination of the 5' deoxyribose-5-phosphate at an abasic site near double-strand breaks. XRCC5 probably acts as the catalytic subunit of 5'-dRP activity, and allows to 'clean' the termini of abasic sites, a class of nucleotide damage commonly associated with strand breaks, before such broken ends can be joined. The XRCC5/6 dimer together with APEX1 acts as a negative regulator of transcription.
X-ray repair cross-complementing protein 6 (XRCC6, UniProt P12956), EC 3.6.4.-; 4.2.99.-. Single-stranded DNA-dependent ATP-dependent helicase. Has a role in chromosome translocation. The DNA helicase II complex binds preferentially to fork-like ends of double-stranded DNA in a cell cycle-dependent manner. It works in the 3'-5' direction. Binding to DNA may be mediated by XRCC6. Involved in DNA non-homologous end joining (NHEJ) required for double-strand break repair and V(D)J recombination. The XRCC5/6 dimer acts as regulatory subunit of the DNA-dependent protein kinase complex DNA-PK by increasing the affinity of the catalytic subunit PRKDC to DNA by 100-fold. The XRCC5/6 dimer is probably involved in stabilizing broken DNA ends and bringing them together. The assembly of the DNA-PK complex to DNA ends is required for the NHEJ ligation step. Required for osteocalcin gene expression. Probably also acts as a 5'-deoxyribose-5-phosphate lyase (5'-dRP lyase), by catalyzing the beta-elimination of the 5' deoxyribose-5-phosphate at an abasic site near double-strand breaks. 5'-dRP lyase activity allows to 'clean' the termini of abasic sites, a class of nucleotide damage commonly associated with strand breaks, before such broken ends can be joined. The XRCC5/6 dimer together with APEX1 acts as a negative regulator of transcription.

Enzyme or complex: Ku70/Ku86 complex